P. gingivalis Kdo2-lipid A (penta-acylated, bis-phosphorylated) (cpd46625) in ModelSEED biochemistry

formula C109H196N2O38P2, charge -6, mass 2204.686; SMILES CCCCCCCCCCCCCCCC(=O)O[C@H](CCCCCCCCCCCC(C)C)CC(=O)N[C@H]1[C@H](OC[C@H]2O[C@H](OP(=O)([O-])[O-])[C@H](NC(=O)C[C@H](O)CCCCCCCCCCCC(C)C)[C@@H](OC(=O)C[C@H](O)CCCCCCCCCCCCC)[C@@H]2O)O[C@H](CO[C@]2(C(=O)[O-])C[C@@H](O[C@]3(C(=O)[O-])C[C@@H](O)[C@@H](O)[C@@H]([C@H](O)CO)O3)[C@@H](O)[C@@H]([C@H](O)CO)O2)[C@@H](OP(=O)([O-])[O-])[C@@H]1OC(=O)C[C@H](O)CCCCCCCCCC(C)C; InChIKey BAOLWSIZGLSZPF-BNUMJMAJSA-H

Synonyms: P. gingivalis Kdo2-lipid A, 1768 form; P. gingivalis alpha-Kdo-(2->4)-alpha-Kdo-(2->6)-(hexadecanoyl)-lipid IVA (P. gingivalis)

MetaCyc CPD-24240

Formed in:
- H+ + Palmitoyl-ACP + alpha-Kdo-(2->4)-alpha-Kdo-(2->6)-lipid IVA (P. gingivalis) <=> ACP + P. gingivalis Kdo2-lipid A (penta-acylated, bis-phosphorylated) (rxn57894)
Consumed in:
- H2O + P. gingivalis Kdo2-lipid A (penta-acylated, bis-phosphorylated) <=> Phosphate + P. gingivalis Kdo2-lipid A (penta-acylated, 1-dephosphorylated) (rxn57812)
- CDPglycerol + P. gingivalis Kdo2-lipid A (penta-acylated, bis-phosphorylated) <=> CMP + H+ + P. gingivalis phosphoglycerol-lipid A (penta-acylated) (rxn58709)
- H2O + P. gingivalis Kdo2-lipid A (penta-acylated, bis-phosphorylated) <=> Phosphate + P. gingivalis Kdo2-lipid A (penta-acylated, 4'-dephosphorylated) (rxn59964)